Reaction: a 3C-like protease + an NTPase + a protein p22 + a protein p48 + an RNA-directed RNA polymerase = a Norovirus ORF1 protein
Not balanced or not checked.
Compounds:
- a 3C-like protease (MNXM14663; metacycM:3C-like-protease)
- an NTPase (MNXM19978; metacycM:NTPase)
- a protein p22 (MNXM21328; metacycM:Protein-p22)
- a protein p48 (MNXM21329; metacycM:Protein-p48)
- an RNA-directed RNA polymerase (MNXM21610; metacycM:RNA-directed-RNA-polymerase)
- a Norovirus ORF1 protein (MNXM19934; metacycM:Norovirus-ORF1)

The same reaction in each source database:
- ModelSEED: Norovirus-ORF1 = 3C-like-protease + NTPase + Protein-p22 + Protein-p48 + RNA-directed-RNA-polymerase

Names: Southampton virus processing peptidase; 3.4.22.66-RXN.c; Camberwell virus processing peptidase; Chiba virus processing peptidase; Norwalk virus processing peptidase; Southampton virus; calicivirin; calicivirus 3C-like protease; calicivirus TCP; calicivirus endopeptidase; calicivirus trypsin-like cysteine protease; norovirus virus processing peptidase; rabbit hemorrhagic disease virus 3C endopeptidase
EC numbers: 3.4.22.66 (calicivirin)
Source identifiers: ModelSEED rxn18130
MetaNetX MNXR174469
